Organism: Escherichia coli
Category: Protein Pathway / Gene Regulatory; Cellular Response

Description
The high frequency of lyzogenization operon is a polycistronic operon consisting of the genes: hfq, hflX, hflK and hflC. This operon is regulated by CRP-cAMP DNA-binding transcriptional dual regulator being binded to a crp binding site in the -96.5 bp from the promoter

Steps
1. CRP-cAMP DNA-binding transcriptional dual regulator (crp) => CRP-cAMP DNA-binding transcriptional dual regulator (crp) (the change is not specified)

Proteins
cAMP-activated global transcriptional regulator CRP (crp, P0ACJ8)

References
PMID 14529615, PMID 21840983, PMID 16818608, PMID 8824618, PMID 16862137, PMID 6280141, PMID 6280140, PMID 9278503

Pathway: Operon: High Frequency of Lysogenization Repression (SMP0002271, PW002339)